MNXR192588: Formimidoyltransferase cyclodeaminase

Reaction: (6S)-5,6,7,8-tetrahydrofolate (MNXM1103936) + N-formimidoyl-L-glutamate (MNXM496) = 5-Formiminotetrahydrofolate (MNXM1364551) + L-glutamate (MNXM741173)
Mass and charge balanced.
Compounds:
- (6S)-5,6,7,8-tetrahydrofolate (MNXM1103936; chebi:57453), C19H21N7O6, charge -2, SMILES NC1=NC2=C(N[C@@H](CNC3=CC=C(C(=O)N[C@@H](CCC(=O)[O-])C(=O)[O-])C=C3)CN2)C(=O)N1
- N-formimidoyl-L-glutamate (MNXM496; chebi:58928), C6H9N2O4, charge -1, SMILES [NH2+]=CN[C@@H](CCC(=O)[O-])C(=O)[O-]
- 5-Formiminotetrahydrofolate (MNXM1364551; vmhM:5forthf), C20H22N8O6, charge -2, SMILES [H]/N=C\N1C2=C(NC[C@@H]1CNC1=CC=C(C(=O)N[C@@H](CCC(=O)[O-])C(=O)O)C=C1)N/C(=N\[H])N=C2[O-]
- L-glutamate (MNXM741173; chebi:29985), C5H8NO4, charge -1, SMILES [NH3+][C@@H](CCC(=O)[O-])C(=O)[O-]
EC numbers: 2.1.2.5 (glutamate formimidoyltransferase); 4.3.1.4 (formimidoyltetrahydrofolate cyclodeaminase)

The same reaction in each source database:
- BiGG GluForTx (Formimidoyltransferase cyclodeaminase): L-Glutamate + 5-Formiminotetrahydrofolate = H+ + 5,6,7,8-Tetrahydrofolate + N-Formimidoyl-L-glutamate
- VMH GLUFORT: L-glutamate + 5-Formiminotetrahydrofolate => h + 5,6,7,8-Tetrahydrofolate + N-Formimidoyl-L-glutamate
- VMH GluForTx: h + 5,6,7,8-Tetrahydrofolate + N-Formimidoyl-L-glutamate => L-glutamate + 5-Formiminotetrahydrofolate
